Reaction: 1,2-dihydro-alpha-santonin + NADP(+) = H(+) + alpha-santonin + NADPH
Mass and charge balanced.
Compounds:
- 1,2-dihydro-alpha-santonin (MNXM1371430; chebi:16850), C15H20O3, charge 0, SMILES CC1=C2[C@H]3OC(=O)[C@@H](C)[C@@H]3CC[C@@]2(C)CCC1=O
- NADP(+) (MNXM5; chebi:58349), C21H25N7O17P3, charge -3, SMILES NC(=O)C1=CC=C[N+]([C@@H]2O[C@H](COP(=O)([O-])OP(=O)([O-])OC[C@H]3O[C@@H](N4C=NC5=C4N=CN=C5N)[C@H](OP(=O)([O-])[O-])[C@@H]3O)[C@@H](O)[C@H]2O)=C1
- H(+) (MNXM1; mnx:PROTON), H, charge 1, SMILES [H+]
- alpha-santonin (MNXM732671; chebi:16363), C15H18O3, charge 0, SMILES CC1=C2[C@H]3OC(=O)[C@@H](C)[C@@H]3CC[C@@]2(C)C=CC1=O
- NADPH (MNXM738702; chebi:57783), C21H26N7O17P3, charge -4, SMILES NC(=O)C1=CN([C@@H]2O[C@H](COP(=O)([O-])OP(=O)([O-])OC[C@H]3O[C@@H](N4C=NC5=C4N=CN=C5N)[C@H](OP(=O)([O-])[O-])[C@@H]3O)[C@@H](O)[C@H]2O)C=CC1

The same reaction in each source database:
- KEGG: 1,2-Dihydrosantonin + NADP+ <=> alpha-Santonin + NADPH + H+
- Rhea: 1,2-dihydro-alpha-santonin + NADP(+) = alpha-santonin + NADPH + H(+)
- ModelSEED: NADP + 1,2-Dihydrosantonin = NADPH + H+ + alpha-Santonin

Names: 1,2-dihydrosantonin:NADP+ 1,2-oxidoreductase; 1,2-dihydrosantonin:NAD(P)+ 1,2-oxidoreductase; R03883; alpha-santonin 1,2-reductase
EC numbers: 1.3.1.47 (alpha-santonin 1,2-reductase)
Source identifiers: KEGG R03883, Rhea 23616, ModelSEED rxn02739
MetaNetX MNXR148436
